Relations of Homo sapiens GMPPA in HumanCyc, through Pathway Commons
The pairs below are inferred automatically from reactions and complexes. Any citations are for those, not for the pair itself.

GMPPA catalyses a step that precedes the step catalysed by ALG1 [PMID 5946626, 10704531, 11082198, 14709599, 14973778, 14973782 and 1 more]; ALG11 [PMID 5946626, 11082198, 11278778, 20080937, 22213132]; ALG2 [PMID 5946626, 11082198, 12684507, 16878994, 19282279]; DPM1 [PMID 5946626, 9724629, 10642597, 10642602, 10835346, 11082198 and 3 more]; DPM2 [PMID 5946626, 9724629, 10642597, 10642602, 10835346, 11082198 and 3 more]; DPM3 [PMID 5946626, 9724629, 10642597, 10642602, 10835346, 11082198 and 3 more]; GMDS [PMID 5946626, 9525924, 9603974, 11082198, 23922970].